References for The Type III (Virulence-related) Secretory Pathway (IIISP) Family (TC 3.A.6)

Aizawa, S.-I. (1996). Flagellar assembly in Salmonella typhimurium. Mol. Microbiol. 19: 1-5.
Akopyan, K., T. Edgren, H. Wang-Edgren, R. Rosqvist, A. Fahlgren, H. Wolf-Watz, and M. Fallman. (2011). Translocation of surface-localized effectors in type III secretion. Proc. Natl. Acad. Sci. USA 108: 1639-1644.
Berger, C., G.P. Robin, U. Bonas, and R. Koebnik. (2010). Membrane topology of conserved components of the type III secretion system from the plant pathogen Xanthomonas campestris pv. vesicatoria. Microbiology 156: 1963-1974.
Claret, L., S.R. Calder, M. Higgins, and C. Hughes. (2003). Oligomerization adn activation of the Flil ATPase central to bacterial flagellum assembly. Mol. Microbiol. 48: 1349-1355.
Cornelis, G.R. (1998). The Yersinia deadly kiss. J. Bacteriol. 180: 5495-5504.
Cornelis, G.R. and F. Van Gijsegem. (2000). Assembly and function of type III secretory systems. Annu. Rev. Microbiol. 54: 735-774.
Cornelis, G.R., A. Boland, A.P. Boyd, C. Geuijen, M. Iriarte, C. Neyt, M.-P. Sory, and I. Stainier. (1998). The virulence plasmid of Yersinia, and antihost genome. Microbiol. Mol. Biol. Rev. 62: 1315-1352.
Deane, J.E., S.C. Graham, E.P. Mitchell, D. Flot, S. Johnson, and S.M. Lea. (2008). Crystal structure of Spa40, the specificity switch for the Shigella flexneri type III secretion system. Mol. Microbiol. 69: 267-276.
Dehoux, P., R. Flores, C. Dauga, G. Zhong, and A. Subtil. (2011). Multi-genome identification and characterization of chlamydiae-specific type III secretion substrates: the Inc proteins. BMC Genomics 12: 109.
Diepold, A., U. Wiesand, and G.R. Cornelis. (2011). The assembly of the export apparatus (YscR,S,T,U,V) of the Yersinia type III secretion apparatus occurs independently of other structural components and involves the formation of an YscV oligomer. Mol. Microbiol. 82: 502-514.
Diepold, A., U. Wiesand, M. Amstutz, and G.R. Cornelis. (2012). Assembly of the Yersinia injectisome: the missing pieces. Mol. Microbiol. 85: 878-892.
Dietsche, T., M. Tesfazgi Mebrhatu, M.J. Brunner, P. Abrusci, J. Yan, M. Franz-Wachtel, C. Schärfe, S. Zilkenat, I. Grin, J.E. Galán, O. Kohlbacher, S. Lea, B. Macek, T.C. Marlovits, C.V. Robinson, and S. Wagner. (2016). Structural and Functional Characterization of the Bacterial Type III Secretion Export Apparatus. PLoS Pathog 12: e1006071.
Erhardt, M., P. Wheatley, E.A. Kim, T. Hirano, Y. Zhang, M.K. Sarkar, K.T. Hughes, and D.F. Blair. (2017). Mechanism of type-III protein secretion: Regulation of FlhA conformation by a functionally critical charged-residue cluster. Mol. Microbiol. 104: 234-249.
Erlandson, K.J., E. Or, A.R. Osborne, and T.A. Rapoport. (2008). Analysis of polypeptide movement in the SecY channel during SecA-mediated protein translocation. J. Biol. Chem. 283: 15709-15715.
Fabiani, F.D., T.T. Renault, B. Peters, T. Dietsche, E.J.C. Gálvez, A. Guse, K. Freier, E. Charpentier, T. Strowig, M. Franz-Wachtel, B. Macek, S. Wagner, M. Hensel, and M. Erhardt. (2017). A flagellum-specific chaperone facilitates assembly of the core type III export apparatus of the bacterial flagellum. PLoS Biol 15: e2002267.
Fan, F., K. Ohnishi, N.R. Francis, and R.M. McNab. (1997). The FliP and FliR proteins of Salmonella typhimurium, putative components of the type III flagellar export apparatus, are located in the flagellar basal body. Mol. Microbiol. 26: 1035-1046.
Flacht, L., M. Lunelli, K. Kaszuba, Z.A. Chen, F.J. O' Reilly, J. Rappsilber, J. Kosinski, and M. Kolbe. (2023). Integrative structural analysis of the type III secretion system needle complex from Shigella flexneri. Protein. Sci. e4595. [Epub: Ahead of Print]
Fraser, G.M., T. Hirano, H.U. Ferris, L.L. Devgan, M. Kihara, and R.M. Macnab. (2003). Substrate specificity of type III flagellar protein export in Salmonella is controlled by subdomain interactions in FlhB. Mol. Microbiol. 48: 1043-1057.
Galán, J.E. and A. Collmer. (1999). Type III secretion machines: bacterial devices for protein delivery into host cells. Science 284: 1322-1328.
Galkin, V.E., W.H. Schmied, O. Schraidt, T.C. Marlovits, and E.H. Egelman. (2010). The structure of the Salmonella typhimurium type III secretion system needle shows divergence from the flagellar system. J. Mol. Biol. 396: 1392-1397.
Gaytán, M.O., V.I. Martínez-Santos, E. Soto, and B. González-Pedrajo. (2016). Type Three Secretion System in Attaching and Effacing Pathogens. Front Cell Infect Microbiol 6: 129.
Godlee, C. and D.W. Holden. (2023). Transmembrane substrates of type three secretion system injectisomes. Microbiology (Reading) 169:.
González-Pedrajo, B., T. Minamino, M. Kihara, and K. Namba. (2006). Interactions between C ring proteins and export apparatus components: a possible mechanism for facilitating type III protein export. Mol. Microbiol. 60: 984-998.
Guzmán-Herrador, D.L., A. Fernández-Gómez, and M. Llosa. (2023). Recruitment of heterologous substrates by bacterial secretion systems for transkingdom translocation. Front Cell Infect Microbiol 13: 1146000.
Heuck, A.P. and M.A. Brovedan. (2022). Evolutionary Conservation, Variability, and Adaptation of Type III Secretion Systems. J. Membr. Biol. [Epub: Ahead of Print]
Hirano, T., T. Minamino, K. Namba, and R.M. Macnab. (2003). Substrate specificity classes and the recognition signal for Salmonella type III flagellar export. J. Bacteriol. 185: 2485-2492.
Hu, B., D.R. Morado, W. Margolin, J.R. Rohde, O. Arizmendi, W.L. Picking, W.D. Picking, and J. Liu. (2015). Visualization of the type III secretion sorting platform of Shigella flexneri. Proc. Natl. Acad. Sci. USA 112: 1047-1052.
Hueck, C.J. (1998). Type III protein secretion systems in bacterial pathogens of animals and plants. Microbiol. Mol. Biol. Rev. 62: 379-433.
Iimori, M., H. Oki, Y. Akeda, E. Ishii, T. Kodama, T. Ueda, S. Nakamura, S. Matsuda, K. Kawahara, and T. Iida. (2025). Structural basis of effector recognition by the T3SS chaperone VecA from Vibrio parahaemolyticus. Biochem. Biophys. Res. Commun. 776: 152190.
Inoue, Y., M. Kinoshita, K. Namba, and T. Minamino. (2019). Mutational analysis of the C-terminal cytoplasmic domain of FlhB, a transmembrane component of the flagellar type III protein export apparatus in Salmonella. Genes Cells 24: 408-421.
Jin, Q. and S.-Y. He. (2001). Role of the Hrp pilus in Type III protein secretion in Pseudomonas syringae. Science 294: 2556-2558.
Karaolis, D.K.R., S. Somara, D.R. Maneval Jr., J.A. Johnson, and J.B. Kaper. (1999). A bacteriophage encoding a pathogenicity island, a type-IV pilus and a phage receptor in cholera bacteria. Nature 399: 375-379.
Kim, W., S. Acosta-Jurado, S. Kim, and H.B. Krishnan. (2024). Calcium Induces the Cleavage of NopA and Regulates the Expression of Nodulation Genes and Secretion of T3SS Effectors in NGR234. Int J Mol Sci 25:.
Kinoshita, M., K. Namba, and T. Minamino. (2021). A positive charge region of Salmonella FliI is required for ATPase formation and efficient flagellar protein export. Commun Biol 4: 464.
Kinoshita, M., K. Namba, and T. Minamino. (2023). Purification of the Transmembrane Polypeptide Channel Complex of the Salmonella Flagellar Type III Secretion System. Methods Mol Biol 2646: 3-15.
Koster, M., W. Bitter, and J. Tommassen. (2000). Protein secretion mechanisms in Gram-negative bacteria. Int. J. Med. Microbiol. 290: 325-331.
Kutsukake, K., T. Minamino, and T. Yokoseki. (1994). Isolation and characterization of FliK-independent flagellation mutants from Salmonella typhimurium. J. Bacteriol. 176: 7625-7629.
Kwuan, L., W. Adams, and V. Auerbuch. (2013). Impact of Host Membrane Pore Formation by the Yersinia pseudotuberculosis Type III Secretion System on the Macrophage Innate Immune Response. Infect. Immun. 81: 905-914.
Lee, V.T. and O. Schneewind. (2002). Yop fusions to tightly folded protein domains and their effects on Yersinia enterocolitica type III secretion. J. Bacteriol. 184: 3740-3745.
Lunelli, M., A. Kamprad, J. Bürger, T. Mielke, C.M.T. Spahn, and M. Kolbe. (2020). Cryo-EM structure of the Shigella type III needle complex. PLoS Pathog 16: e1008263.
Matteï, P.J., E. Faudry, V. Job, T. Izoré, I. Attree, and A. Dessen. (2011). Membrane targeting and pore formation by the type III secretion system translocon. FEBS J. 278: 414-426.
Mecsas, J. and E.J. Strauss. (1996). Molecular mechanisms of bacterial virulence: type III secretion and pathogenicity islands. Emerging Infect. Dis. 2: 271-288.
Minamino T., Shimada M., Okabe M., Saijo-Hamano Y., Imada K., Kihara M. and Namba K. (2010). Role of the C-terminal cytoplasmic domain of FlhA in bacterial flagellar type III protein export. J Bacteriol. 192(7):1929-36.
Minamino, T. (2014). Protein export through the bacterial flagellar type III export pathway. Biochim. Biophys. Acta. 1843: 1642-1648.
Minamino, T. and R.M. Macnab. (2000). Interactions among components of the Salmonella flagellar export apparatus and its substrates. Mol. Microbiol. 35: 1052-1064.
Minamino, T., A. Kawamoto, M. Kinoshita, and K. Namba. (2019). Molecular Organization and Assembly of the Export Apparatus of Flagellar Type III Secretion Systems. Curr Top Microbiol Immunol. [Epub: Ahead of Print]
Minamino, T., and K. Namba (2008). Distinct roles of the FliI ATPase and proton motive force in bacterial flagellar protein export. Nature 451: 485-8.
Minamino, T., M. Kinoshita, and K. Namba. (2017). Fuel of the Bacterial Flagellar Type III Protein Export Apparatus. Methods Mol Biol 1593: 3-16.
Minamino, T., M. Kinoshita, and K. Namba. (2022). Insight Into Distinct Functional Roles of the Flagellar ATPase Complex for Flagellar Assembly in. Front Microbiol 13: 864178.
Minamino, T., M. Kinoshita, Y. Inoue, Y.V. Morimoto, K. Ihara, S. Koya, N. Hara, N. Nishioka, S. Kojima, M. Homma, and K. Namba. (2016). FliH and FliI ensure efficient energy coupling of flagellar type III protein export in Salmonella. Microbiologyopen 5: 424-435.
Minamino, T., M. Kinoshita, Y.V. Morimoto, and K. Namba. (2021). The FlgN chaperone activates the Na-driven engine of the Salmonella flagellar protein export apparatus. Commun Biol 4: 335.
Minamino, T., T. Iino, and K. Kutsukake. (1994). Molecular characterization of the Salmonella typhimurium flhB operon and its protein products. J. Bacteriol. 176: 7630-7637.
Minamino, T., Y.V. Morimoto, M. Kinoshita, P.D. Aldridge, and K. Namba. (2014). The bacterial flagellar protein export apparatus processively transports flagellar proteins even with extremely infrequent ATP hydrolysis. Sci Rep 4: 7579.
Minamino, T., Y.V. Morimoto, N. Hara, P.D. Aldridge, and K. Namba. (2016). The Bacterial Flagellar Type III Export Gate Complex Is a Dual Fuel Engine That Can Use Both H+ and Na+ for Flagellar Protein Export. PLoS Pathog 12: e1005495.
Mitrović, B., S. Lezerovich, and N. Sal-Man. (2021). The Role of the Membrane-Associated Domain of the Export Apparatus Protein, EscV (SctV), in the Activity of the Type III Secretion System. Front Microbiol 12: 719469.
Moraes, T.F., T. Spreter, and N.C. Strynadka. (2008). Piecing together the Type III injectisome of bacterial pathogens. Curr. Opin. Struct. Biol. 18: 258-266.
Morimoto, Y.V., K. Namba, and T. Minamino. (2017). Bacterial Intracellular Sodium Ion Measurement using CoroNa Green. Bio Protoc 7: e2092.
Morimoto, Y.V., N. Kami-Ike, T. Miyata, A. Kawamoto, T. Kato, K. Namba, and T. Minamino. (2016). High-Resolution pH Imaging of Living Bacterial Cells To Detect Local pH Differences. MBio 7:.
Mueller, C.A., P. Broz, and G.R. Cornelis. (2008). The type III secretion system tip complex and translocon. Mol. Microbiol. 68: 1085-1095.
Nguyen, L., I.T. Paulsen, J. Tchieu, C.J. Hueck, and M.H. Saier, Jr. (2000). Phylogenetic analyses of the constituents of Type III protein secretion systems. J. Mol. Microbiol. Biotechnol. 2: 125-144.
Ochman, H. and E.A. Groisman. (1995). The evolution of invasion by enteric bacteria. Can. J. Microbiol. 41: 555-561.
Ohnishi, K., F. Fan, G.J. Schoenhals, M. Kihara, and R.M. MacNab. (1997). The FliO, FliP, FliQ, and FliR proteins of Salmonella typhimurium: putative components for flagellar assembly. J. Bacteriol. 179: 6092-6099.
Otten, C. and D. Büttner. (2025). The predicted sorting platform dynamically associates with the type III secretion system from Xanthomonas euvesicatoria in response to the external pH. BMC Microbiol 25: 545.
Paul, K., M. Erhardt, T. Hirano, D.F. Blair, and K.T. Hughes (2008). Energy source of flagellar type III secretion. Nature 451: 489-92.
Peters, J., D.P. Wilson, G. Myers, P. Timms, and P.M. Bavoil. (2007). Type III secretion à la Chlamydia. Trends Microbiol. 15(6):241-251.
Petnicki-Ocwieja, T., D.J. Schneider, V.C. Tam, S.T. Chancey, L. Shan, Y. Jamir, L.M. Schechter, M.D. Janes, C.R. Buell, X. Tang, A. Collmer, and J.R. Alfano. (2002). Genomewide identification of proteins secreted by the Hrp type III protein secretion system of Pseudomonas syringae pv. tomato DC3000. Proc. Natl. Acad. Sci. USA 99: 7652-7657.
Plano, G.V., J.B. Da,y and F. Ferracci. (2001). Type III export: new uses for an old pathway. Mol. Microbiol. 40: 284-293.
Radtke, A.L., K.L. Anderson, M.J. Davis, M.J. DiMagno, J.A. Swanson, and M.X. O'Riordan. (2011). Listeria monocytogenes exploits cystic fibrosis transmembrane conductance regulator (CFTR) to escape the phagosome. Proc. Natl. Acad. Sci. USA 108: 1633-1638.
Riordan, K.E. and O. Schneewind. (2008). YscU cleavage and the assembly of Yersinia type III secretion machine complexes. Mol. Microbiol. 68: 1485-1501.
Ross, J.A. and G.V. Plano. (2011). A C-terminal region of Yersinia pestis YscD binds the outer membrane secretin YscC. J. Bacteriol. 193: 2276-2289.
Saier, M.H., Jr. (2004). Evolution of bacterial type III protein secretion systems. Trends Microbiol. 12: 113-115.
Saier, M.H., Jr. (2006). Protein secretion and membrane insertion systems in gram-negative bacteria. J. Membr. Biol. 214: 75-90.
Saier, M.H., Jr. (2007). Active transport in communication, protection and nutrition. J. Mol. Microbiol. Biotechnol. 12: 161-164.
Sekiya, K., M. Ohishi, T. Ogino, K. Tamano, C. Sasakawa, and A. Abe. (2001). Supermolecular structure of the enteropathogenic Escherichia coli type III secretion system and its direct interaction with the EspA-sheath-like structure. Proc. Natl. Acad. Sci. USA 98: 11638-11643.
Singh, N., T. Kronenberger, A. Eipper, F. Weichel, M. Franz-Wachtel, B. Macek, and S. Wagner. (2021). Conserved Salt Bridges Facilitate Assembly of the Helical Core Export Apparatus of a Salmonella enterica Type III Secretion System. J. Mol. Biol. 433: 167175. [Epub: Ahead of Print]
Snyder, L.A., N.J. Loman, K. Fütterer, and M.J. Pallen. (2009). Bacterial flagellar diversity and evolution: seek simplicity and distrust it? Trends Microbiol. 17: 1-5.
Sorg, J.A., B. Blaylock, and O. Schneewind. (2006). Secretion signal recognition by YscN, the Yersinia type III secretion ATPase. Proc. Natl. Acad. Sci. U.S.A. 103(44):16490-16495.
Stafford G.P., L.D. Evans, R. Krumscheid, P. Dhillon, G.M. Fraser, C. Hughes. Sorting of early and late flagellar subunits after docking at the membrane ATPase of the type III export pathway. J Mol Biol. 374: 877-882.
Terashima, H. and K. Imada. (2018). Novel insight into an energy transduction mechanism of the bacterial flagellar type III protein export. Biophys Physicobiol 15: 173-178.
Tseytin, I., B. Mitrovic, N. David, K. Langenfeld, R. Zarivach, A. Diepold, and N. Sal-Man. (2019). The Role of the Small Export Apparatus Protein, SctS, in the Activity of the Type III Secretion System. Front Microbiol 10: 2551.
Tseytin, I., S. Lezerovich, N. David, and N. Sal-Man. (2022). Interactions and substrate selectivity within the SctRST complex of the type III secretion system of enteropathogenic. Gut Microbes 14: 2013763.
Wagner, S., I. Grin, S. Malmsheimer, N. Singh, C.E. Torres-Vargas, and S. Westerhausen. (2018). Bacterial type III secretion systems: a complex device for the delivery of bacterial effector proteins into eukaryotic host cells. FEMS Microbiol. Lett. 365:.
Wagner, S., L. Königsmaier, M. Lara-Tejero, M. Lefebre, T.C. Marlovits, and J.E. Galán. (2010). Organization and coordinated assembly of the type III secretion export apparatus. Proc. Natl. Acad. Sci. USA 107: 17745-17750.
Young, G.M., D.H. Schmiel, and V.L. Miller. (1999). A new pathway for the secretion of virulence factors by bacteria, the flagellar export apparatus functions as a protein-secretion system. Proc. Natl. Acad. Sci. USA 96: 6456-6461.
Zarivach, R., W. Deng, M. Vuckovic, H.B. Felise, H.V. Nguyen, S.I. Miller, B.B. Finlay, and N.C. Strynadka. (2008). Structural analysis of the essential self-cleaving type III secretion proteins EscU and SpaS. Nature 453: 124-127.